Glycerophospholipid metabolism in Sulfurimonas denitrificans (strain ATCC 33889 / DSM 1251) (Thiomicrospira denitrificans (strain ATCC 33889 / DSM 1251))

Class: Membrane lipid metabolism

Member: Glycerol-3-phosphate dehydrogenase [NAD(P)+], gene gpsA (Suden_1330), UniProt Q30QX3, EC 1.1.1.94
  dihydroxyacetone phosphate + NADH + H(+) => sn-glycerol 3-phosphate + NAD(+) [RHEA:11092]
  dihydroxyacetone phosphate + NADPH + H(+) => sn-glycerol 3-phosphate + NADP(+) [RHEA:11096]
  Location: Cytoplasm
  Evidence for the pathway: by sequence model
